RpiR family transcriptional regulator, carbohydrate utilization regulator
KEGG ortholog K19337
Symbol: hexR

## Functional classification
- KEGG Orthology (KO) > Brite Hierarchies > Protein families: genetic information processing > Transcription factors
- Transcription factors > Prokaryotic type > Helix-turn-helix > Other families

## Genes in model organisms
- Escherichia coli K-12 MG1655: yebK
- Pseudomonas aeruginosa PAO1: PA3184, PA5438

## Cross-references
- COG: COG1737

## References
- Hager PW et al. The Pseudomonas aeruginosa devB/SOL homolog, pgl, is a member of the hex regulon and encodes 6-phosphogluconolactonase. J Bacteriol 182:3934-41 (2000) doi:10.1128/JB.182.14.3934-3941.2000
- Daddaoua A et al. Regulation of glucose metabolism in Pseudomonas: the phosphorylative branch and entner-doudoroff enzymes are regulated by a repressor containing a sugar isomerase domain. J Biol Chem 284:21360-8 (2009) doi:10.1074/jbc.M109.014555
